p-tert-amylphenol
Chrysemys picta, Comparative Toxicogenomics Database, MeSH C019566

Interactions in context:
- p-tert-amylphenol inhibits the reaction [[6-fluorotestosterone co-treated with Norgestrel] binds to and results in increased activity of AR protein] (PMID 33049310)
- p-tert-amylphenol binds to and results in increased activity of ESR1 protein (PMID 33049310)
